Fkrp mouse PMID:15574464
GO-CAM causal activity model. Organism: Mus musculus.
Gene products: Canx, Fkrp

Activities:
1. activity of Fkrp [mutant phenotype: PMID 15574464]
   is causally upstream of or within muscle cell differentiation [mutant phenotype: PMID 15574464]

2. activity of Fkrp [mutant phenotype: PMID 15574464]
   is causally upstream of or within maintenance of protein localization in endoplasmic reticulum [mutant phenotype: PMID 15574464]

3. protein binding, enabled by Fkrp [physical interaction: PMID 15574464]

4. protein binding, enabled by Canx [physical interaction: PMID 15574464]